MNXR146550: thiazole phosphate synthesis (xylulose 5-phosphate), yeast-specific

Reaction: O-acetyl-L-homoserine + D-xylulose 5-phosphate + glycine + L-cysteine = CO2 + 4-aminobutanoate + pyruvate + acetate + NH4(+) + 4-methyl-5-(2-phosphooxyethyl)-thiazole + 3 H2O
Not balanced or not checked.
Compounds:
- O-acetyl-L-homoserine (MNXM1371312; chebi:57716), C6H11NO4, charge 0, SMILES CC(=O)OCC[C@H]([NH3+])C(=O)[O-]
- D-xylulose 5-phosphate (MNXM186; chebi:57737), C5H9O8P, charge -2, SMILES O=C(CO)[C@@H](O)[C@H](O)COP(=O)([O-])[O-]
- glycine (MNXM29; chebi:57305), C2H5NO2, charge 0, SMILES [NH3+]CC(=O)[O-]
- L-cysteine (MNXM738068; chebi:35235), C3H7NO2S, charge 0, SMILES [NH3+][C@@H](CS)C(=O)[O-]
- CO2 (MNXM13; chebi:16526), CO2, charge 0, SMILES O=C=O
- 4-aminobutanoate (MNXM192; chebi:59888), C4H9NO2, charge 0, SMILES [NH3+]CCCC(=O)[O-]
- pyruvate (MNXM23; chebi:15361), C3H3O3, charge -1, SMILES CC(=O)C(=O)[O-]
- acetate (MNXM26; chebi:30089), C2H3O2, charge -1, SMILES CC(=O)[O-]
- NH4(+) (MNXM729302; chebi:28938), H4N, charge 1, SMILES [H][N+]([H])([H])[H]
- 4-methyl-5-(2-phosphooxyethyl)-thiazole (MNXM960; chebi:58296), C6H8NO4PS, charge -2, SMILES CC1=C(CCOP(=O)([O-])[O-])SC=N1
- H2O (WATER; mnx:WATER), H2O, charge 0, SMILES [H]O[H]

The same reaction in each source database:
- ModelSEED rxn09631 (thiazole phosphate synthesis (xylulose 5-phosphate), yeast-specific; THZPSN1_SC): Glycine + H+ + L-Cysteine + D-Xylulose5-phosphate + O-Acetyl-L-homoserine = 3 H2O + CO2 + NH3 + Pyruvate + Acetate + GABA + 4-Methyl-5--2-phosphoethyl-thiazole
